(6E)-7-(4-hydroxyphenyl)-3,5-dioxohept-6-enoyl-[styrylpyrone synthase] (cpd48416) in ModelSEED biochemistry

formula C27H36N3O12PR2S, charge 0; SMILES *[NH2+][C@@H](COP(=O)([O-])OCC(C)(C)[C@@H](O)C(=O)NCCC(=O)NCCSC(=O)CC(=O)CC(=O)/C=C/c1ccc(O)cc1)C(*)=O

Synonyms: [styrylpyrone synthase 2] triketide intermediate

MetaCyc 12-hydroxy-styryl-pyrone-1-3Ketide

Formed in:
- 2 H+ + 2 Malonyl-CoA + 4-Coumaroyl-CoA + Polyketide-ACP-Proteins <=> 3 CoA + 2 CO2 + (6E)-7-(4-hydroxyphenyl)-3,5-dioxohept-6-enoyl-[styrylpyrone synthase] (rxn57647)
Consumed in:
- (6E)-7-(4-hydroxyphenyl)-3,5-dioxohept-6-enoyl-[styrylpyrone synthase] <=> H+ + Bis-noryangonin + Polyketide-ACP-Proteins (rxn57929)